MNXR158238: reaction in the MetaNetX namespace

Reaction: Hmbpp c (MNXM1093189) + NADH (MNXM10) = isopentenyl diphosphate (MNXM83) + NAD(+) (MNXM8) + H2O (WATER)
Not balanced or not checked.
Compounds:
- Hmbpp c (MNXM1093189; biggM:hmbpp)
- NADH (MNXM10; chebi:57945), C21H27N7O14P2, charge -2, SMILES NC(=O)C1=CN([C@@H]2O[C@H](COP(=O)([O-])OP(=O)([O-])OC[C@H]3O[C@@H](N4C=NC5=C4N=CN=C5N)[C@H](O)[C@@H]3O)[C@@H](O)[C@H]2O)C=CC1
- isopentenyl diphosphate (MNXM83; chebi:128769), C5H9O7P2, charge -3, SMILES C=C(C)CCOP(=O)([O-])OP(=O)([O-])[O-]
- NAD(+) (MNXM8; chebi:57540), C21H26N7O14P2, charge -1, SMILES NC(=O)C1=CC=C[N+]([C@@H]2O[C@H](COP(=O)([O-])OP(=O)([O-])OC[C@H]3O[C@@H](N4C=NC5=C4N=CN=C5N)[C@H](O)[C@@H]3O)[C@@H](O)[C@H]2O)=C1
- H2O (WATER; mnx:WATER), H2O, charge 0, SMILES [H]O[H]

The same reaction in each source database:
- BiGG HMEDR: H2O H2O + Isopentenyl diphosphate + Nicotinamide adenine dinucleotide = 2 H+ + Nicotinamide adenine dinucleotide - reduced + Hmbpp c
